Thiamine diphosphate biosynthesis in Sulfurimonas denitrificans (strain ATCC 33889 / DSM 1251) (Thiomicrospira denitrificans (strain ATCC 33889 / DSM 1251))

Class: Cofactor biosynthesis

Member: Phosphomethylpyrimidine synthase, gene thiC (Suden_1486), UniProt Q30QG8, EC 4.1.99.17
  5-amino-1-(5-phospho-beta-D-ribosyl)imidazole + S-adenosyl-L-methionine = 4-amino-2-methyl-5-(phosphooxymethyl)pyrimidine + CO + 5'-deoxyadenosine + formate + L-methionine + 3 H(+) [RHEA:24840]
  Cofactors: [4Fe-4S] cluster
  Evidence for the pathway: by sequence model
Member: Thiazole synthase, gene thiG (Suden_0217), UniProt Q30U33, EC 2.8.1.10
  [ThiS sulfur-carrier protein]-C-terminal-Gly-aminoethanethioate + 2-iminoacetate + 1-deoxy-D-xylulose 5-phosphate = [ThiS sulfur-carrier protein]-C-terminal Gly-Gly + 2-[(2R,5Z)-2-carboxy-4-methylthiazol-5(2H)-ylidene]ethyl phosphate + 2 H2O + H(+) [RHEA:26297]
  Location: Cytoplasm
  Evidence for the pathway: by sequence model
